# Heterotrimeric G protein complex (GNAI1, GNB4, GNG12)

Organism: Homo sapiens
Source: CORUM
Cell line: Sf9 cells
Purification: coimmunoprecipitation
Reference: PMID 25733868

Subunits (3):
- GNAI1 (G protein subunit alpha i1): Guanine nucleotide-binding protein G(i) subunit alpha-1
- GNB4 (G protein subunit beta 4): Guanine nucleotide-binding protein subunit beta-4
- GNG12 (G protein subunit gamma 12): Guanine nucleotide-binding protein G(I)/G(S)/G(O) subunit gamma-12

Synonyms: GNAI1-GNB4-GNG12 complex; G protein alpha-beta-gamma trimer; G-protein alphai1-beta4-gamma12 complex
Functions: heterotrimeric G-protein complex; signal transduction; regulation of G protein-coupled receptor signaling pathway
